Organism: Homo sapiens

Receptors in cell-cell communication lists:
HTR1A (5-hydroxytryptamine receptor 1A): listed by Cellinker (via LIANA)

Ligand: S1PR3
Protein name: Sphingosine 1-phosphate receptor 3